Operon: nadA-pnuC
Species: Escherichia coli K-12 MG1655
Database: RegulonDB 14.5
Location: 782085-783885, forward strand
Promoter sequences: the transcription start is the capital letter

Genes in order:
1. nadA (b0750): quinolinate synthase
2. pnuC (b0751): nicotinamide riboside transporter

Transcription units:
- nadA, pnuC, from promoter nadAp, start -24 from nadA, sequence gcatataaaacaaattacaccgataacagcgaatattacgctaatgtcggttttaacgttAagcctgtaaaacgagatggt; repressed by NadR. Weak evidence.
